FadR - Enterobacteriales
Enterobacteriales, RegPrecise 3

Biological process: Fatty acid degradation
Effector: Palmitoyl-CoA; Oleoyl-CoA
Regulator family: GntR/Others
Regulator type: Transcription factor
Regulation mode: activator (repressor)
Genomes: Salmonella typhimurium LT2 (14 genes); Yersinia pestis KIM (13 genes); Erwinia carotovora subsp. atroseptica SCRI1043 (11 genes); Photorhabdus luminescens subsp. laumondii TTO1 (13 genes); Klebsiella pneumoniae subsp. pneumoniae MGH 78578 (14 genes); Citrobacter koseri ATCC BAA-895 (13 genes); Serratia proteamaculans 568 (13 genes); Enterobacter sp. 638 (14 genes); Edwardsiella tarda EIB202 (4 genes); Escherichia coli str. K-12 substr. MG1655 (14 genes); Proteus mirabilis HI4320 (11 genes); Erwinia amylovora ATCC 49946 (8 genes)
Most common sites: GGCTGATCGGACTTGTT, AAGTGGTCAGACCTCCT, AACTCATCCGACCACAT, AACTGATCGGACTTGTT, AACTGGTACGCTGAGTT, ATCTGGTCATACCAGAT

Regulated gene orthologs, most conserved first:
- fadL (Long-chain fatty acid transport protein): 12 of 12 genomes (STM2391, y1577, ECA3081, plu3202, KPN_02726, CKO_00446, Spro_3381, Ent638_2884, ETAE_2451, b2344, PMI1810, EAM_2348)
- fabB (3-oxoacyl-(acyl carrier protein) synthase): 12 of 12 genomes (STM2378, y1591, ECA3063, plu3184, KPN_02713, CKO_00462, Spro_3368, Ent638_2871, ETAE_2421, b2323, PMI1795, EAM_2336)
- fadE (Acyl-CoA dehydrogenase, short-chain specific (EC 1.3.99.2)): 11 of 12 genomes (STM0309, y0946, ECA3474, plu1192, KPN_00235, CKO_02965, Spro_0949, Ent638_0758, b0221, PMI0348, EAM_0890)
- fadH (2,4-dienoyl-CoA reductase [NADPH] (EC 1.3.1.34)): 11 of 12 genomes (STM3219, y3589, ECA0655, plu3990, KPN_03510, CKO_04487, Spro_4309, Ent638_3539, b3081, PMI3702, EAM_0507)
- fadB (fatty oxidation complex, alpha subunit FadB): 11 of 12 genomes (STM3983, y0464, ECA0208, plu4402, KPN_04340, CKO_00188, Spro_0261, Ent638_3949, b3846, PMI3550, EAM_0213)
- fadA (fatty oxidation complex, beta subunit FadA): 11 of 12 genomes (STM3982, y0463, ECA0207, plu4403, KPN_04339, CKO_00187, Spro_0260, Ent638_3950, b3845, PMI3549, EAM_0212)
- fadI (FadI component of anaerobic fatty acid oxidation complex): 10 of 12 genomes (STM2389, y1579, ECA3079, plu3201, KPN_02724, CKO_00448, Spro_3379, Ent638_2882, b2342, PMI1808)
- fadJ (FadJ component of anaerobic fatty acid oxidation complex): 10 of 12 genomes (STM2388, y1580, ECA3078, plu3200, KPN_02723, CKO_00449, Spro_3378, Ent638_2881, b2341, PMI1807)
- fabA (3-hydroxydecanoyl-[acyl-carrier-protein] dehydratase (EC 4.2.1.60)): 10 of 12 genomes (STM1067, ECA1748, plu1772, KPN_00983, CKO_02114, Ent638_1466, ETAE_1264, b0954, PMI0782, EAM_1374)
- fadD (Long-chain-fatty-acid--CoA ligase (EC 6.2.1.3)): 10 of 12 genomes (STM1818, y2236, ECA2372, plu2134, KPN_02322, Spro_2760, Ent638_2375, b1805, PMI1166, EAM_1956)
- fadR (Transcriptional regulator for fatty acid degradation FadR, GntR family): 10 of 12 genomes (STM1805, y2177, plu2562, KPN_02311, CKO_01189, Spro_2748, Ent638_2365, ETAE_1472, b1187, PMI1510)
- yebV (hypothetical protein): 8 of 12 genomes (STM1851, y1856, plu2685, KPN_02352, CKO_01137, Spro_2106, Ent638_2406, b1836)
- iclR (Acetate operon transcriptional repressor, IclR family): 8 of 12 genomes (STM4187, y0019, plu4392, KPN_04398, CKO_03903, Spro_4491, Ent638_0221, b4018)
- fadM (Long-chain acyl-CoA thioesterase FadM (EC=3.1.2.-)): 8 of 12 genomes (STM0454, y1033, ECA1154, KPN_00405, CKO_02717, Spro_1101, Ent638_0910, b0443)
